MNXR182672: UDP-sugar diphosphatase

Reaction: UDP-alpha-D-galactose (MNXM1104754) + H2O (WATER) = UMP (MNXM1104823) + alpha-D-glucose 1-phosphate (MNXM1364214) + 2 H(+) (MNXM1)
Mass and charge balanced.
Compounds:
- UDP-alpha-D-galactose (MNXM1104754; chebi:66914), C15H22N2O17P2, charge -2, SMILES O=C1C=CN([C@@H]2O[C@H](COP(=O)([O-])OP(=O)([O-])O[C@H]3O[C@H](CO)[C@H](O)[C@H](O)[C@H]3O)[C@@H](O)[C@H]2O)C(=O)N1
- H2O (WATER; mnx:WATER), H2O, charge 0, SMILES [H]O[H]
- UMP (MNXM1104823; chebi:57865), C9H11N2O9P, charge -2, SMILES O=C1C=CN([C@@H]2O[C@H](COP(=O)([O-])[O-])[C@@H](O)[C@H]2O)C(=O)N1
- alpha-D-glucose 1-phosphate (MNXM1364214; chebi:58601), C6H11O9P, charge -2, SMILES O=P([O-])([O-])O[C@H]1O[C@H](CO)[C@@H](O)[C@H](O)[C@H]1O
- H(+) (MNXM1; mnx:PROTON), H, charge 1, SMILES [H+]
EC numbers: 3.6.1.45 (UDP-sugar diphosphatase)

The same reaction in each source database:
- ModelSEED rxn38996 (UDP-sugar diphosphatase; Nucleosidediphosphate-sugar diphosphatase; Nucleosidediphosphate-sugar pyrophosphatase; UDP-sugar hydrolase; UDP-sugar pyrophosphatase; UDPSUGARHYDRO-RXN.c.chlamyexp.GLC-1-P_UDP-GALACTOSE): H2O + UDP-galactose = 2 H+ + Glucose-1-phosphate + UMP
